MNXR173114: CTP:D-fructose-6-phosphate 1-phosphotransferase

Reaction: CDP (MNXM1102191) + beta-D-fructose 1,6-bisphosphate (MNXM1364229) + H(+) (MNXM1) = CTP (MNXM1103718) + beta-D-fructose 6-phosphate (MNXM1107898)
Mass and charge balanced.
Compounds:
- CDP (MNXM1102191; chebi:58069), C9H12N3O11P2, charge -3, SMILES NC1=NC(=O)N([C@@H]2O[C@H](COP(=O)([O-])OP(=O)([O-])[O-])[C@@H](O)[C@H]2O)C=C1
- beta-D-fructose 1,6-bisphosphate (MNXM1364229; chebi:32966), C6H10O12P2, charge -4, SMILES O=P([O-])([O-])OC[C@H]1O[C@](O)(COP(=O)([O-])[O-])[C@@H](O)[C@@H]1O
- H(+) (MNXM1; mnx:PROTON), H, charge 1, SMILES [H+]
- CTP (MNXM1103718; chebi:37563), C9H12N3O14P3, charge -4, SMILES NC1=NC(=O)N([C@@H]2O[C@H](COP(=O)([O-])OP(=O)([O-])OP(=O)([O-])[O-])[C@@H](O)[C@H]2O)C=C1
- beta-D-fructose 6-phosphate (MNXM1107898; chebi:57634), C6H11O9P, charge -2, SMILES O=P([O-])([O-])OC[C@H]1O[C@](O)(CO)[C@@H](O)[C@@H]1O
EC numbers: 2.7.1.11 (6-phosphofructokinase)

The same reaction in each source database:
- BiGG CD6P: CDP C9H12N3O11P2 + D-Fructose 1,6-bisphosphate + H+ = CTP C9H12N3O14P3 + D-Fructose 6-phosphate
- KEGG R00767 (CTP:D-fructose-6-phosphate 1-phosphotransferase): CTP + D-Fructose 6-phosphate <=> CDP + D-Fructose 1,6-bisphosphate
- ModelSEED rxn00554 (CTP:D-fructose-6-phosphate 1-phosphotransferase; R00767): CTP + D-fructose-6-phosphate = H+ + CDP + D-fructose-1,6-bisphosphate
- ModelSEED rxn15063 (CTP:D-fructose-6-phosphate 1-phosphotransferase; R00767): CTP + beta-D-Fructose 6-phosphate = H+ + CDP + beta-D-Fructose 1,6-bisphosphate
